[3H]ETB-TBOA
Type: synthetic organic

Targets:
1. Excitatory amino acid transporter 1 [Slc1a3] (binding, non-selective; pKd 7.8; rat; PMID 17047096)
2. Excitatory amino acid transporter 2 [Slc1a2] (binding, non-selective; pKd 7.8; rat; PMID 17047096)
3. Excitatory amino acid transporter 3 [Slc1a1] (binding, non-selective; pKd 6.5; rat; PMID 17047096)
4. Excitatory amino acid transporter 4 [Slc1a6] (binding, non-selective; pKd 7.9; rat; PMID 17047096)
5. Excitatory amino acid transporter 5 [Slc1a7] (binding, non-selective; pKd 7.6; rat; PMID 17047096)